Curated chemical-gene interactions, Comparative Toxicogenomics Database
Organism: Rattus norvegicus

The compound results in increased phosphorylation of protein:
- Arpp19, Arpp21, Ppp1r1b (PMID 11268215)

The compound results in increased expression of protein:
- Fos (PMID 12122080)

Interactions in context:
- Cocaine inhibits the reaction [the compound results in increased phosphorylation of ARPP19 protein] (PMID 11268215)
- Cocaine inhibits the reaction [the compound results in increased phosphorylation of ARPP21 protein] (PMID 11268215)
- Cocaine promotes the reaction [[the compound co-treated with Quinpirole] results in increased expression of FOS protein] (PMID 12122080)
- [the compound co-treated with Quinpirole] results in increased expression of FOS protein (PMID 12122080)
- the compound results in increased phosphorylation of and results in increased expression of GRIA1 protein (PMID 19217379)
- Cocaine promotes the reaction [[the compound co-treated with Quinpirole] results in increased expression of JUNB protein] (PMID 12122080)
- [the compound co-treated with Quinpirole] results in increased expression of JUNB protein (PMID 12122080)
- Cocaine inhibits the reaction [the compound results in increased phosphorylation of PPP1R1B protein] (PMID 11268215)

Effects on cell and tissue processes:
- guanosine 5'-O-(2-thiodiphosphate) affects the reaction [the compound results in decreased excitatory postsynaptic potential], in Prefrontal Cortex, Neurons (PMID 18184795)
- SCH 23390 inhibits the reaction [the compound inhibits the reaction [Cocaine results in decreased excitatory postsynaptic potential]], in Prefrontal Cortex, Neurons (PMID 18184795)
- SCH 23390 inhibits the reaction [the compound results in decreased excitatory postsynaptic potential], in Prefrontal Cortex, Neurons (PMID 18184795)
- the compound inhibits the reaction [Cocaine results in decreased excitatory postsynaptic potential], in Prefrontal Cortex, Neurons (PMID 18184795)
- the compound results in decreased excitatory postsynaptic potential, in Prefrontal Cortex, Neurons (PMID 18184795)

Compound: SK&F 81297 (MeSH C067113)
